Transcriptional regulation of pluripotent stem cells

Organism: Homo sapiens
Source: Reactome R-HSA-452723; GO: somatic stem cell population maintenance (GO:0035019)

Pluripotent stem cells are undifferentiated cells posessing an abbreviated cell cycle (reviewed in Stein et al. 2012), a characteristic profile of gene expression (Rao et al. 2004, Kim et al. 2006, Player et al. 2006, Wang et al 2006 using mouse, International Stem Cell Initiative 2007, Assou et al. 2007, Assou et al. 2009, Ding et al. 2012 using mouse), and the ability to self-renew and generate all cell types of the body except extraembryonic lineages (Marti et al. 2013, reviewed in Romeo et al. 2012). They are a major cell type in the inner cell mass of the early embryo in vivo, and cells with the same properties, induced pluripotent stem cells, can be generated in vitro from differentiated adult cells by overexpression of a set of transcription factor genes (Takahashi and Yamanaka 2006, Takahashi et al. 2007, Yu et al. 2007, Jaenisch and Young 2008, Stein et al. 2012, reviewed in Dejosez and Zwaka 2012).
Pluripotency is maintained by a self-reinforcing loop of transcription factors (Boyer et al. 2005, Rao et al. 2006, Matoba et al. 2006, Player et al. 2006, Babaie et al. 2007, Sun et al. 2008, Assou et al. 2009, reviewed in Kashyap et al. 2009, reviewed in Dejosez and Zwaka 2012). In vivo, initiation of pluripotency may depend on maternal factors transmitted through the oocyte (Assou et al. 2009) and on DNA demethylation in the zygote (recently reviewed in Seisenberger et al. 2013) and hypoxia experienced by the blastocyst in the reproductive tract before implantation (Forristal et al. 2010, reviewed in Mohyeldin et al. 2010). In vitro, induced pluripotency may initiate with demethylation and activation of the promoters of POU5F1 (OCT4) and NANOG (Bhutani et al. 2010). Hypoxia also significantly enhances conversion to pluripotent stem cells (Yoshida et al. 2009). POU5F1 and NANOG, together with SOX2, encode central factors in pluripotency and activate their own transcription (Boyer et al 2005, Babaie et al. 2007, Yu et al. 2007, Takahashi et al. 2007). The autoactivation loop maintains expression of POU5F1, NANOG, and SOX2 at high levels in stem cells and, in turn, complexes containing various combinations of these factors (Remenyi et al. 2003, Lam et al. 2012) activate the expression of a group of genes whose products are associated with rapid cell proliferation and repress the expression of a group of genes whose products are associated with cell differentiation (Boyer et al. 2005, Matoba et al. 2006, Babaie et al. 2007, Chavez et al. 2009, Forristal et al. 2010, Guenther 2011).
Comparisons between human and mouse embryonic stem cells must be made with caution and for this reason inferences from mouse have been used sparingly in this module. Human ESCs more closely resemble mouse epiblast stem cells in having inactivated X chromosomes, flattened morphology, and intolerance to passaging as single cells (Hanna et al. 2010). Molecularly, human ESCs differ from mouse ESCs in being maintained by FGF and Activin/Nodal/TGFbeta signaling rather than by LIF and canonical Wnt signaling (Greber et al. 2010, reviewed in Katoh 2011). In human ESCs POU5F1 binds and directly activates the FGF2 gene, however Pou5f1 does not activate Fgf2 in mouse ESCs (reviewed in De Los Angeles et al. 2012). Differences in expression patterns of KLF2, KLF4, KLF5, ESRRB, FOXD3, SOCS3, LIN28, NODAL were observed between human and mouse ESCs (Cai et al. 2010) as were differences in expression of EOMES, ARNT and several other genes (Ginis et al.2004).
References, PMID: 15493035, 12923055, 22909387, 19604364, 19128516, 20027182, 17183653, 20207225, 16846370, 22443931, 18923680, 23166394, 17204602, 15110706, 18035408, 16978057, 22122341, 16153702, 17068183, 19755485, 19480567, 20300647, 17572666, 16819296, 21044011, 17093407, 18029452, 22463982, 22083510, 23306458, 22394165, 23248145

Part of: Developmental Biology
Sub-pathways:
- POU5F1 (OCT4), SOX2, NANOG repress genes related to differentiation
- POU5F1 (OCT4), SOX2, NANOG activate genes related to proliferation

Steps, following the curated links (steps without a link are placed after those that make their inputs), forming a cycle whose starting point here is arbitrary:

1. Expression of SOX2
Inputs: SOX2 gene
Outputs: SOX2
Takes place in: nucleoplasm
Activated by: EPAS1 | OCT4:SOX2:NANOG:SOX2 gene (active unit: NANOG, POU5F1, SOX2)
The SOX2 gene is transcribed to yield mRNA and the mRNA is translated to yield protein (Rao et al. 2004, Richards et al. 2004). SOX2 protein is expressed in the cytoplasm of oocytes and day-2 cleavage-stage embryos and in the nuclei of all cells of the inner cell mass of blastocysts (Cauffman et al. 2009). POU5F1 (OCT4), SOX2, and NANOG bind the promoter of the SOX2 gene and enhance transcription (Chew et al. 2005, Boyer et al. 2005, Babaie et al. 2007, Assou et al. 2007, Greber et al. 2007). POU5F1 and SOX2 bind adjacent sites at the promoter and form a heterodimer on the DNA (Boyer et al. 2005). Hypoxia acts via HIF3A and EPAS1 (HIF2A) to activate expression of SOX2 (Forristal et al. 2010).
Where:
  OCT4:SOX2:NANOG:SOX2 gene = complex of SOX2 gene, SOX2, POU5F1, NANOG
References, PMID: 14688391, 15493035, 17204602, 18035408, 17506876, 16153702, 17068183, 19755485, 18824471, 15988017
Leads to: step 8, step 4, step 2
Leads on, in another pathway, to: POU5F1 (OCT4), SOX2, NANOG bind the TSC22D1 promoter (in POU5F1 (OCT4), SOX2, NANOG repress genes related to differentiation); POU5F1 (OCT4), SOX2, NANOG bind the GSC promoter (in POU5F1 (OCT4), SOX2, NANOG repress genes related to differentiation); POU5F1 (OCT4), SOX2, NANOG bind DPPA4 gene (in POU5F1 (OCT4), SOX2, NANOG activate genes related to proliferation); POU5F1 (OCT4), SOX2, NANOG bind the ZIC3 promoter (in POU5F1 (OCT4), SOX2, NANOG activate genes related to proliferation); POU5F1 (OCT4), SOX2, NANOG bind the HHEX promoter (in POU5F1 (OCT4), SOX2, NANOG repress genes related to differentiation); POU5F1 (OCT4), SOX2, NANOG bind the STAT3 promoter (in POU5F1 (OCT4), SOX2, NANOG activate genes related to proliferation); POU5F1 (OCT4), SOX2, NANOG bind the EPHA1 promoter (in POU5F1 (OCT4), SOX2, NANOG activate genes related to proliferation); POU5F1 (OCT4), SOX2, NANOG bind the FGF2 promoter (in POU5F1 (OCT4), SOX2, NANOG activate genes related to proliferation); POU5F1 (OCT4), SOX2, NANOG bind the TDGF1 promoter (in POU5F1 (OCT4), SOX2, NANOG activate genes related to proliferation); POU5F1 (OCT4), SOX2, NANOG bind the EOMES promoter (in POU5F1 (OCT4), SOX2, NANOG repress genes related to differentiation); POU5F1 (OCT4), SOX2, NANOG bind the DKK1 promoter (in POU5F1 (OCT4), SOX2, NANOG repress genes related to differentiation); POU5F1 (OCT4), SOX2, NANOG Bind the SALL1 Promoter (in POU5F1 (OCT4), SOX2, NANOG activate genes related to proliferation); POU5F1 (OCT4), SOX2, NANOG bind the FOXD3 promoter (in POU5F1 (OCT4), SOX2, NANOG activate genes related to proliferation)

2. POU5F1 (OCT4), SOX2, NANOG, KLF4, PBX1, SMAD2 bind the NANOG promoter
Inputs: FOXP1 + NANOG gene + SOX2 + POU5F1 + p-2S-SMAD2:p-2S-SMAD2:SMAD4 + NANOG + PBX1 + KLF4
Outputs: OCT4:SOX2:NANOG:KLF4:PBX1:SMAD2:FOXP1-ES:NANOG gene
Takes place in: nucleoplasm
KLF4, PBX1, POU5F1 (OCT4), SOX2, and NANOG bind the promoter of the NANOG gene and enhance expression of NANOG (Rodda et al. 2005, Boyer et al. 2005, Babaie et al. 2007, Jin et al. 2007, Chan et al. 2009, Vallier et al. 2009, Jung et al. 2011). In mouse Nanog has been shown to repress its own expression (Fidalgo et al. 2012, Navarro et al. 2012). ZIC3, a NANOG target, also positively regulates NANOG expression, possibly by binding the NANOG promoter and activating transcription (Lim et al. 2007). Activin/Nodal signaling regulates NANOG via SMAD2 and SMAD3 (Brown et al. 2011)
Where:
  p-2S-SMAD2:p-2S-SMAD2:SMAD4 = complex of SMAD4, 2 p-2S-SMAD2
  p-2S-SMAD2: with O-phospho-L-serine at 465, O-phospho-L-serine at 467
  OCT4:SOX2:NANOG:KLF4:PBX1:SMAD2:FOXP1-ES:NANOG gene = complex of FOXP1, NANOG gene, SOX2, POU5F1, p-2S-SMAD2:p-2S-SMAD2:SMAD4, NANOG, PBX1, KLF4
References, PMID: 19522013, 19688839, 17267691, 21630377, 16153702, 17068183, 17567999, 20505756, 15860457, 23178592, 22988117
Leads to: step 3

3. Expression of NANOG
Inputs: NANOG gene
Outputs: NANOG
Takes place in: nucleoplasm
Activated by: ZIC3 | OCT4:SOX2:NANOG:KLF4:PBX1:SMAD2:FOXP1-ES:NANOG gene (active unit: KLF4, NANOG, POU5F1, PBX1, SOX2, p-2S-SMAD2:p-2S-SMAD2:SMAD4, FOXP1) | EPAS1
The NANOG gene is transcribed to yield mRNA and the mRNA is translated to yield protein (Chambers et al. 2003, Hart et al. 2004, Hatano et al. 2005, Hyslop et al. 2005, Li et al. 2006). NANOG protein is not detected in oocytes or early cleavage-stage embryos, but is seen later in some but not all nuclei of the inner cell mass of blastocysts (Cauffman et al. 2009). KLF4, PBX1, POU5F1 (OCT4), SOX2, NANOG, and SMAD2 bind the promoter of the NANOG gene and enhance transcription (Boyer et al. 2005, Rodda et al. 2005, Kuroda et al. 2005, Babaie et al. 2007, Assou et al. 2007, Greber et al. 2007, Vallier et al. 2009, Brown et al. 2011). Activation-induced cytidine deaminase (AID) binds the methylated NANOG promoter and demethylates it (Bhutani et al. 2009). Hypoxia acts via HIF3A and EPAS1 (HIF2A) to enhance expression of NANOG (Forristal et al. 2010). In mouse Nanog negatively regulates its own expression and this may account for the heterogeneous expression observed in cells of the inner cell mass (Fidalgo et al. 2012, Navarro et al. 2012). In human embryonic stem cells NANOG has been observed to be expressed monoallelically in the early pre-implantation embryo then expression becomes biallelic (Miyanari and Torres-Padilla 2012), however this is controversial because expreiments in mouse embryonic stem cells have shown biallelic expression (Faddah et al. 2013, Filipczyk et al. 2013). POU5F1 and SOX2 bind adjacent sites at the promoter and form a heterodimer on the DNA. In mice KLF4 interacts with POU5F1 and SOX2.
ZIC3 enhances expression of NANOG (Lim et al. 2007, Lim et al. 2010). In mouse Zic3 binds the Nanog promoter (Lim et al. 2010).
References, PMID: 17204602, 22327294, 19688839, 17506876, 16153702, 19755485, 17068183, 19604364, 15743839, 15860457, 20027182, 22988117, 23827706, 15108323, 12787505, 21630377, 15983365, 23827708, 18824471, 15582778, 23178592
Leads to: step 8, step 4, step 2
Leads on, in another pathway, to: POU5F1 (OCT4), SOX2, NANOG bind the TSC22D1 promoter (in POU5F1 (OCT4), SOX2, NANOG repress genes related to differentiation); POU5F1 (OCT4), NANOG bind the CDX2 promoter (in POU5F1 (OCT4), SOX2, NANOG repress genes related to differentiation); POU5F1 (OCT4), SOX2, NANOG bind the GSC promoter (in POU5F1 (OCT4), SOX2, NANOG repress genes related to differentiation); POU5F1 (OCT4), SOX2, NANOG bind DPPA4 gene (in POU5F1 (OCT4), SOX2, NANOG activate genes related to proliferation); POU5F1 (OCT4), SOX2, NANOG bind the ZIC3 promoter (in POU5F1 (OCT4), SOX2, NANOG activate genes related to proliferation); POU5F1 (OCT4), SOX2, NANOG bind the HHEX promoter (in POU5F1 (OCT4), SOX2, NANOG repress genes related to differentiation); POU5F1 (OCT4), SOX2, NANOG bind the STAT3 promoter (in POU5F1 (OCT4), SOX2, NANOG activate genes related to proliferation); POU5F1 (OCT4), SOX2, NANOG bind the EPHA1 promoter (in POU5F1 (OCT4), SOX2, NANOG activate genes related to proliferation); POU5F1 (OCT4), SOX2, NANOG bind the FGF2 promoter (in POU5F1 (OCT4), SOX2, NANOG activate genes related to proliferation); POU5F1 (OCT4), SOX2, NANOG bind the TDGF1 promoter (in POU5F1 (OCT4), SOX2, NANOG activate genes related to proliferation); POU5F1 (OCT4), SOX2, NANOG bind the EOMES promoter (in POU5F1 (OCT4), SOX2, NANOG repress genes related to differentiation); POU5F1 (OCT4), SOX2, NANOG bind the DKK1 promoter (in POU5F1 (OCT4), SOX2, NANOG repress genes related to differentiation); POU5F1 (OCT4), SOX2, NANOG Bind the SALL1 Promoter (in POU5F1 (OCT4), SOX2, NANOG activate genes related to proliferation); POU5F1 (OCT4), SOX2, NANOG bind the FOXD3 promoter (in POU5F1 (OCT4), SOX2, NANOG activate genes related to proliferation); POU5F1 (OCT4), NANOG bind the GATA6 promoter (in POU5F1 (OCT4), SOX2, NANOG repress genes related to differentiation)

4. Formation of OCT4:SOX2:NANOG:ZSCAN10:PRDM14:SMAD2:FOXP1-ES Complex at OCT4 Promoter
Inputs: FOXP1 + ZSCAN10 + SOX2 + POU5F1 + OCT4 gene (POU5F1) + p-2S-SMAD2:p-2S-SMAD2:SMAD4 + NANOG + PRDM14 + SALL4
Outputs: OCT4:SOX2:NANOG:ZSCAN10:PRDM14:SMAD2:SALL4:FOXP1-ES:OCT4 gene
Takes place in: nucleoplasm
POU5F1 (OCT4), SOX2, and NANOG bind distinct sites in the promoter of the POU5F1 gene (Boyer et al. 2005, Chew et al. 2005, Rodda et al. 2005, Jin et al. 2007, Lister et al. 2009, Jung et al. 2010, Goke et al. 2011). The set of target genes of POU5F1, SOX2, and NANOG includes POU5F1, SOX2, and NANOG themselves, thus their expression is a component of an autoregulatory loop . Activin/Nodal signaling also regulates POU5F1 transcription via SMAD2 and SMAD3 (Brown et al. 2011). PRDM14 binds the POU5F1 promoter and regulates transcription (Chia et al. 2010).
Where:
  OCT4:SOX2:NANOG:ZSCAN10:PRDM14:SMAD2:SALL4:FOXP1-ES:OCT4 gene = complex of FOXP1, ZSCAN10, SOX2, POU5F1, OCT4 gene (POU5F1), p-2S-SMAD2:p-2S-SMAD2:SMAD4, NANOG, PRDM14, SALL4
References, PMID: 21924763, 20953172, 19829295, 21630377, 16153702, 17068183, 17567999, 20505756, 22215994, 15988017
Leads to: step 5

5. Transcription of POU5F1 (OCT4)
Inputs: OCT4 gene (POU5F1) [nucleoplasm]
Outputs: OCT4 (POU5F1) (RNA) [cytosol]
Activated by: OCT4:SOX2:NANOG:ZSCAN10:PRDM14:SMAD2:SALL4:FOXP1-ES:OCT4 gene [nucleoplasm] (active unit: NANOG, POU5F1, SOX2, PRDM14, ZSCAN10, p-2S-SMAD2:p-2S-SMAD2:SMAD4, SALL4, FOXP1) | NR5A1 [nucleoplasm] | EPAS1 [nucleoplasm]
The POU5F1 (OCT4) gene is transcribed to yield mRNA and the mRNA is translated to yield protein (Rao et al. 2004, Richards et al. 2004, Cauffman et al. 2005, Tai et al. 2005, Gerrard et al. 2005, Li et al. 2006, Adewumi et al. 2007,Assou etal. 2007). POU5F1 mRNA and protein are found in the cytoplasm of oocytes and cleavage-stage embryos (Cauffman et al. 2005). POU5F1 protein becomes nuclear during compaction, and protein and mRNA are present in inner cell mass and trophectoderm (Cauffman et al. 2005). Transcripts are also detectable in some differentiated tissues (Cauffman et al. 2005). POU5F1 is expressed in adult stem cells and cancers (Tai et al. 2005). POU5F1, SOX2, NANOG, SALL4, and SF-1(NR5A1) bind the promoter of the POU5F1 gene and enhance transcription (Matin et al. 2004, Chew et al. 2005, Boyer et al. 2005, Babaie et al. 2007, Greber et al. 2007, Wang et al. 2007, Yang et al. 2010, Chia et al. 2010). POU5F1 and SOX2 bind adjacent sites at the promoter and form a heterodimer on the DNA. SALL4 binds the promoter of the POU5F1 gene and activates transcription of POU5F1 (Yang et al. 2010). POU5F1 activates SALL4 expression thus forming a self-reinforcing loop. Activation-induced cytidine deaminase (AID) binds the methylated promoter of the POU5F1 gene, demethylates it, and enhances expression of POU5F1 (Bhutani et al. 2009). Hypoxia acts via HIF3A and EPAS1 (HIF2A) to enhance expression of POU5F1 (Forristal et al. 2010). LIN28 binds the POU5F1 mRNA and increases translation (Qiu et al. 2009).
References, PMID: 15493035, 17204602, 16978057, 17506876, 16153702, 17068183, 19755485, 15513931, 20027182, 17628018, 15988017, 14688391, 17572666, 20953172, 15342930, 18029452, 20505821, 15625129, 15695770, 19966271
Leads to: step 6

6. LIN28 binds POU5F1 (OCT4) mRNA
Inputs: LIN28A + OCT4 (POU5F1) (RNA)
Outputs: LIN28:OCT4 mRNA
Takes place in: cytosol
LIN28 binds the R2 region of the POU5F1 (OCT4) mRNA and increases translation of a luciferase reporter mRNA containing the binding site (Qiu et al. 2009, Lei et al. 2012). Reduction of LIN28 levels in embryonic stem cells causes a reduction in POU5F1 protein (Qiu et al. 2009).
Where:
  LIN28:OCT4 mRNA = complex of LIN28A, OCT4 (POU5F1) (RNA)
References, PMID: 22210884, 19966271
Leads to: step 7

7. Translation of OCT4 mRNA
Inputs: OCT4 (POU5F1) (RNA) [cytosol]
Outputs: POU5F1 [nucleoplasm]
Activated by: LIN28:OCT4 mRNA [cytosol] (active unit: LIN28A)
The POU5F1 (OCT4) mRNA is translated to yield protein. LIN28 bound to the mRNA appears to enhance translation (Qiu et al. 2009, Lei et al. 2012).
LIN28 binds the R2 region of OCT4 (POU5F1) mRNA and increases translation.
References, PMID: 22210884, 19966271
Leads to: step 9, step 8, step 4, step 2
Leads on, in another pathway, to: POU5F1 (OCT4), SOX2, NANOG bind the TSC22D1 promoter (in POU5F1 (OCT4), SOX2, NANOG repress genes related to differentiation); POU5F1 (OCT4), NANOG bind the CDX2 promoter (in POU5F1 (OCT4), SOX2, NANOG repress genes related to differentiation); POU5F1 (OCT4), SOX2, NANOG bind the GSC promoter (in POU5F1 (OCT4), SOX2, NANOG repress genes related to differentiation); POU5F1 (OCT4), SOX2, NANOG bind DPPA4 gene (in POU5F1 (OCT4), SOX2, NANOG activate genes related to proliferation); POU5F1 (OCT4), SOX2, NANOG bind the ZIC3 promoter (in POU5F1 (OCT4), SOX2, NANOG activate genes related to proliferation); POU5F1 (OCT4), SOX2, NANOG bind the HHEX promoter (in POU5F1 (OCT4), SOX2, NANOG repress genes related to differentiation); POU5F1 (OCT4), SOX2, NANOG bind the STAT3 promoter (in POU5F1 (OCT4), SOX2, NANOG activate genes related to proliferation); POU5F1 (OCT4), SOX2, NANOG bind the EPHA1 promoter (in POU5F1 (OCT4), SOX2, NANOG activate genes related to proliferation); POU5F1 (OCT4), SOX2, NANOG bind the FGF2 promoter (in POU5F1 (OCT4), SOX2, NANOG activate genes related to proliferation); POU5F1 (OCT4), SOX2, NANOG bind the TDGF1 promoter (in POU5F1 (OCT4), SOX2, NANOG activate genes related to proliferation); POU5F1 (OCT4), SOX2, NANOG bind the EOMES promoter (in POU5F1 (OCT4), SOX2, NANOG repress genes related to differentiation); POU5F1 (OCT4), SOX2, NANOG bind the DKK1 promoter (in POU5F1 (OCT4), SOX2, NANOG repress genes related to differentiation); POU5F1 (OCT4), SOX2, NANOG Bind the SALL1 Promoter (in POU5F1 (OCT4), SOX2, NANOG activate genes related to proliferation); POU5F1 (OCT4), SOX2, NANOG bind the FOXD3 promoter (in POU5F1 (OCT4), SOX2, NANOG activate genes related to proliferation); POU5F1 (OCT4), NANOG bind the GATA6 promoter (in POU5F1 (OCT4), SOX2, NANOG repress genes related to differentiation)

8. POU5F1 (OCT4), SOX2, NANOG bind the SOX2 promoter
Inputs: SOX2 gene + SOX2 + POU5F1 + NANOG
Outputs: OCT4:SOX2:NANOG:SOX2 gene
Takes place in: nucleoplasm
POU5F1 (OCT4), SOX2, and NANOG bind distinct sites in the promoter of the SOX2 gene (Boyer et al. 2005, Jin et al. 2007, Lister et al. 2009, Jung et al. 2010). The set of target genes of POU5F1, SOX2, and NANOG includes POU5F1, SOX2, and NANOG themselves, thus their expression is a component of an autoregulatory loop (Boyer et al. 2005, Chew et al. 2005, Rodda et al. 2005, Babaie et al. 2007, Jung et al. 2010, Goke et al. 2011).
References, PMID: 19829295, 16153702, 17068183, 17567999, 15860457, 22215994, 20505756, 15988017
Leads to: step 1
Leads on, in another pathway, to: Expression of DPPA4 (in POU5F1 (OCT4), SOX2, NANOG activate genes related to proliferation)

9. POU5F1 (OCT4), STAT3 bind the SALL4 promoter
Inputs: POU5F1 + 2x(p-Y705-STAT3) + SALL4 gene
Outputs: OCT4:STAT3:SALL4 gene
Takes place in: nucleoplasm
POU5F1 (OCT4) and STAT3 bind the promoter of the SALL4 gene and activate its transcription (Babaie et al. 2007, Tantin et al. 2008, Bard et al. 2009, Yang et al. 2010). SALL4, in turn, positively regulates POU5F1 expression (Yang et al. 2010). In mouse STAT3 is activated by Leukemia Inhibitory Factor (LIF), however LIF in humans does not have the same activity in promoting stem cell maintenance (Humphrey et al. 2004).
Where:
  2x(p-Y705-STAT3) = complex of 2 p-Y705-STAT3(1-770)
  p-Y705-STAT3(1-770): with O4'-phospho-L-tyrosine at 705
  OCT4:STAT3:SALL4 gene = complex of POU5F1, 2x(p-Y705-STAT3), SALL4 gene
References, PMID: 18212089, 20505821, 15277698, 19151334, 17068183
Leads to: step 10

10. Expression of SALL4
Inputs: SALL4 gene
Outputs: SALL4
Takes place in: nucleoplasm
Activated by: OCT4:STAT3:SALL4 gene (active unit: POU5F1, 2x(p-Y705-STAT3))
Inhibitors (-): SALL4:SALL4 gene (active unit: SALL4)
The SALL4 gene is transcribed to yield mRNA and the mRNA is translated to yield protein. SALL4 protein is expressed weakly in the nuclei and cytoplasm of oocytes and day-2 cleavage-stage embryos and is expressed strongly in nuclei of blastocysts (Cauffman et al. 2009) and in induced pluripotent stem cells (Nishino et al. 2010). POU5F1 (OCT4) and STAT3 bind the promoter of the SALL4 gene and enhance transcription (Yang et al. 2010, Bard et al. 2009). SALL4 activates expression of POU5F1, thus forming a self-reinforcing loop (Yang et al. 2010). SALL4 binds the promoter of the SALL4 gene and represses transcription, thus forming a negative autoregulatory loop (Yang et al. 2010). As inferred from mouse the shorter isoform of SALL4, SALL4B is more effective at maintaining pluripotency (Rao et al. 2010).
Where:
  SALL4:SALL4 gene = complex of SALL4 gene, SALL4
References, PMID: 20837710, 16978057, 20505821, 19151334, 18824471, 19489980
Leads to: step 11

11. SALL4 binds the SALL4 promoter
Inputs: SALL4 gene + SALL4
Outputs: SALL4:SALL4 gene
Takes place in: nucleoplasm
SALL4 binds the promoter of the SALL4 gene and represses its own expression (Yang et al. 2010).
References, PMID: 20505821
Leads to: step 10

12. Expression of EPAS1 (HIF2A)
Inputs: EPAS1 gene
Outputs: EPAS1
Takes place in: nucleoplasm
Activated by: HIF3A
The EPAS1 (HIF2A) gene is transcribed to yield mRNA and the mRNA is translated to yield protein. EPAS1 is expressed in most adult tissues, but not in peripheral blood leukocytes (Tian et al. 1997). Normoxia causes constitutive oxygen-dependient hydroxylation of EPAS1 on asparagine and proline residues, resulting in degradation of EPAS1 via ubiquitinylation. Hypoxia therefore inhibits degradation of EPAS1 and also causes an increase in EPAS1 expression via HIF3A in embryonic stem cells, which experience hypoxic conditions in the reproductive tract prior to implantation (Forristal et al. 2010).
Hypoxia causes an increase in the level of HIF3A which in turn enhances expression of EPAS1 (HIF2A). The mechanism is unknown.
References, PMID: 9000051, 19755485
Leads on, in another pathway, to: Nuclear PHD1,3 hydroxylates proline residues on EPAS1 (HIF2A) (in Oxygen-dependent proline hydroxylation of Hypoxia-inducible Factor Alpha); Cytosolic HIF1AN (FIH1) hydroxylates asparagine residues of Hypoxia-inducible Factor Alpha (HIF1A,HIF2A) (in Cellular response to hypoxia); Cytosolic PHD2,3 hydroxylates proline residues on EPAS1 (HIF2A) (in Oxygen-dependent proline hydroxylation of Hypoxia-inducible Factor Alpha); HIF-alpha translocates from cytosol to nucleus (in Regulation of gene expression by Hypoxia-inducible Factor)

Participating genes (sub-pathways included) (31): CDX2, CRIPTO, DKK1, DPPA4, EOMES, EPAS1, EPHA1, FGF2, FOXD3, FOXP1, GATA6, GSC, HHEX, HIF3A, KLF4, LIN28A, NANOG, NR5A1, NR6A1, PBX1, POU5F1, PRDM14, SALL1, SALL4, SMAD2, SMAD4, SOX2, STAT3, TSC22D1, ZIC3, ZSCAN10